Organism: Homo sapiens
Source: miRTarBase
Content: experimentally tested microRNA to target interactions; genes are those of the organism named

Weak evidence from HITS-CLIP, PMID 19536157 (15):
- C17orf75 (chromosome 17 open reading frame 75)
- DIP2A (DIP2 acetate--CoA ligase A)
- EBPL (EBP like)
- GLG1 (golgi glycoprotein 1)
- GPR55 (G protein-coupled receptor 55)
- LMTK2 (lemur tail kinase 2)
- MAPK1 (mitogen-activated protein kinase 1)
- MYLK (myosin light chain kinase)
- PTPRF (protein tyrosine phosphatase receptor type F)
- RFLNB (refilin B)
- SARM1 (sterile alpha and TIR motif containing 1)
- TMBIM4 (transmembrane BAX inhibitor motif containing 4)
- TMEFF2 (transmembrane protein with EGF like and two follistatin like domains 2)
- WWC2 (WW and C2 domain containing 2)
- ZNRF1 (zinc and ring finger 1)

Weak evidence from HITS-CLIP, PMID 23313552 (10):
CD164, CDK9, CEMIP2, CLN8, FOXJ3, RPL35, SDE2, SLC15A1, SLC2A11, TRIOBP

Weak evidence from HITS-CLIP, PMID 23824327 (32):
PDE11A, PTCH1, SLC39A9, ZFP30, SYT5, POTED, POFUT4, SH3D19, UBE2H, VAMP8, ETV6, RBFOX1, BRCC3, PLA2G4A, PSMB2, ALDOA, GLYR1, LYVE1, SPIDR, TMEM134, DUSP22, SRGAP2, MFSD2A, ATP5MC1, BCL9L,
C1QTNF6, TNFRSF13C, RDX, CLIC6, TMTC1, SLC4A1, MAST3

Weak evidence from HITS-CLIP, PMID 27418678 (1):
MRO

Weak evidence from PAR-CLIP, PMID 20371350 (4):
- FADS6 (fatty acid desaturase 6)
- PYGB (glycogen phosphorylase B)
- RIMBP3C (RIMS binding protein 3C)
- TRAPPC4 (trafficking protein particle complex subunit 4)

Weak evidence from PAR-CLIP, PMID 21572407 (3):
- CCND1 (cyclin D1)
- HS3ST1 (heparan sulfate-glucosamine 3-sulfotransferase 1)
- RNF6 (ring finger protein 6)

Weak evidence from PAR-CLIP, PMID 22012620 (10):
- RAB44 (RAB44, member RAS oncogene family)
- GIMAP6 (GTPase, IMAP family member 6)
- SORCS2 (sortilin related VPS10 domain containing receptor 2)
- BCL2L2 (BCL2 like 2)
- AP5Z1 (adaptor related protein complex 5 subunit zeta 1)
- PNMA5 (PNMA family member 5)
- ZNF76 (zinc finger protein 76)
- GABRB3 (gamma-aminobutyric acid type A receptor subunit beta3)
- PCMTD1 (protein-L-isoaspartate (D-aspartate) O-methyltransferase domain containing 1)
- BCL2L1 (BCL2 like 1)

Weak evidence from PAR-CLIP, PMID 22100165 (3):
HUNK BRCA2 GNPDA1

Weak evidence from PAR-CLIP, PMID 22291592 (8):
- BAZ2A (bromodomain adjacent to zinc finger domain 2A)
- CHD1 (chromodomain helicase DNA binding protein 1)
- LRRC58 (leucine rich repeat containing 58)
- MANBAL (mannosidase beta like)
- NALF2 (NALCN channel auxiliary factor 2)
- PCDHGB4 (protocadherin gamma subfamily B, 4)
- TTC13 (tetratricopeptide repeat domain 13)
- ZNF607 (zinc finger protein 607)

Weak evidence from PAR-CLIP, PMID 23446348 (8):
CMPK1, HMX2, RAB1A, RPL27A, SLC7A5, TMEM245, ZNF664, ZNF711

Weak evidence from PAR-CLIP, PMID 23592263 (7):
CTNS, OSBP, DGS2, NUFIP2, YWHAE, MRPS23, USF3

Weak evidence from PAR-CLIP, PMID 23708386 (2):
SOS1 DMAC2L

Weak evidence from PAR-CLIP, PMID 26701625 (11):
- ANKRD65 (ankyrin repeat domain 65)
- CBX6 (chromobox 6)
- CCNB1IP1 (cyclin B1 interacting protein 1)
- CTNND1 (catenin delta 1)
- FBRS (fibrosin)
- LDLR (low density lipoprotein receptor)
- MARS2 (methionyl-tRNA synthetase 2, mitochondrial)
- MYC (MYC proto-oncogene, bHLH transcription factor)
- NPLOC4 (NPL4 homolog, ubiquitin recognition factor)
- SDC4 (syndecan 4)
- SMG8 (SMG8 nonsense mediated mRNA decay factor)

Weak evidence from PAR-CLIP, PMID 27292025 (10):
SPTBN5 ARHGEF39 NUP42 YPEL4 KNSTRN UBQLN4 ANKMY1 GPN1 ESR2 SELENOW

microRNA: hsa-miR-4691-3p
